Text mining of the figure suggests these Homo sapiens genes: TFEB

Caption: A schematic presentation of the autophagy–lysosome pathway in Parkinson's disease. (a) Under physiological conditions, chaperone‐mediated autophagy (CMA) is the main route for α‐synuclein degradation. Wild‐type α‐synuclein is internalized to the lysosomal lumen through binding to lysosome‐associated membrane protein type 2a (LAMP‐2A) receptor. (b) In the pathological condition, mutant or dopamine‐modified α‐synuclein strongly binds to the LAMP‐2A receptor and impairs the CMA pathway. CMA inactivation leads to aberrant accumulation of toxic α‐synuclein. (c) In response to blockage of CMA, clearance of aggregated α‐synuclein occurs by a compensatory mechanism that is up‐regulation of macroautophagy. (d) Up‐regulation of macroautophagy might increase autophagosome accumulation. Moreover, the interaction of oligomeric α‐synuclein with organelle lipid bilayers could disrupt and permeabilize the lysosomal membrane, causing the leakage of lysosomal hydrolases to the cytosol and accumulation of autophagic vacuoles. (e) Pharmacological activation of the transcription factor EB (TFEB) promotes lysosomal biogenesis and alleviates autophagosome accumulation
Paper: Trehalose as a promising therapeutic candidate for the treatment of Parkinson's disease. Masoomeh Khalifeh, et al. Br J Pharmacol. 2019 May;176(9):1173-1189. PMC6468260, Figure 2
Pathway figure: Schematic presentation of the autophagy–lysosome pathway in Parkinson's disease
